SEED subsystem: Coenzyme A Biosynthesis

New simplified variant codes (first position):
A 9 De novo synthesis from Aspartate, and complete universal pathway
B 7 De novo synthesis from Aspartate, and incomplete universal pathway, possible pathway sharing as in Buchnera
C 5 No de novo synthesis, salvage of pantothenate via universal pathway
D 3 No de novo synthesis, salvage of pantothenate via pantetheine shunt
E 1 Salvage of dephospho-CoA
-1 1 Salvage of CoA
(In some species individual roles may be missing)

New variant codes to reflect knowledge in archaea:
F - full archaeal version de novo + universal (Source of b-Ala in most cases is to be defined, AspDC is present in severeal species as a clear case of HGT from bacteria).
F.y - missing KPHMT; (F.x - something else is missing)
G- archaeal version of salvage (not fully clear)

Coenzyme A (CoA) is a universal and indispensable co-factor involved with many
central metabolic processes, including fatty acid metabolism, TCA, etc. Many
free-living bacteria, fungi and plants are capable of de novo CoA biosynthesis
via a committed precursor pantothenate (vitamin B5), whereas animals and a
number of bacterial pathogens are dependent on consumption of exogenous
pantothenate. Pantothenate is converted to CoA via a universal five-step
pathway.Bacterial genes encoding all of the enzymes in this pathway (coaA through
coaE) were identified and characterized in E.coli. All of
these genes are indispensable for cell growth and survival, since most
bacteria are impermeable for CoA or any of its phosphorylated intermediates
(with the exception of some intracellular pathogens, such as Chlamydia spp).
All eukaryotic genes involved with CoA universal pathway have
been recently elucidated.

The current picture of the CoA biosynthetic pathway reveals a pronounced
conservation of its enzymatic components across taxons. At the same time,
significant variations are observed at the level of individual enzymes,
including non-orthologous gene displacements, domain fusions and what are
likely to be lateral gene transfer events. Most variations are observed for
pantothenate kinase. Eg, in Staphylococci and Enterococci a bacterial
coaA gene is replaced by a eukaryotic-like form, suggesting a possible
horizontal gene transfer. The last enzyme in the pathway (DPCK) is
conserved in all bacteria and eukarya, but it remains a missing gene in
archaea.
More details about the subsystem variants, key references etc are provided within teh Notes section.

Literature:
The biosynthesis of coenzyme A in bacteria. Begley TP Vitamins and hormones 2001, PMID 11153265
Web linksBiosynthesis of pantothenate and CoA